Binding of agonist, Ionotropic glutamate receptors leads to Loss of drebrin
Key event relationship 3506, AOP-Wiki
Upstream event: Binding of agonist, Ionotropic glutamate receptors
Downstream event: Loss of drebrin

Taxa (evidence): human, mouse, rat (high)
Life stages: During brain development, adulthood and aging (high)
Sex: Mixed

Part of:
- Binding of chemicals to ionotropic glutamate receptors leads to impairment of learning and memory via loss of drebrin from dendritic spines of neurons (AOP 475)

Description:
Glutamate stimulation (100 µM;10 min) of cortical and hippocampal cultured neurons induced disappearance of drebrin immunostaining from dendritic spines but led to appearance of drebrin immunostaining in dendritic shafts and somata. The glutamate-induced shift of drebrin immunostaining was blocked by an NMDA receptor antagonist. Immunoblot analyses showed that both the total and the cytosolic drebrin remained unchanged and revealed that the drebrin shift was not due to drebrin degradation for the stimulation condition.